Causal activity model. Organism: Mus musculus.

1. activity of Slco1b2 [PMID 29337310]
   is causally upstream of or within step 2 (response to toxic substance) [PMID 29337310]

2. response to toxic substance
   paclitaxel

3. activity of Slco1b2 [PMID 29337310]
   is causally upstream of or within step 4 (response to xenobiotic stimulus) [PMID 29337310]

4. response to xenobiotic stimulus
   paclitaxel

5. response to xenobiotic stimulus
   nilotinib

6. activity of Slco1b2 [PMID 29337310]
   is causally upstream of or within neuronal action potential [PMID 29337310]

7. activity of Slco1b2 [PMID 29337310]
   is causally upstream of or within response to heat [PMID 29337310]

8. activity of Slco1b2 [PMID 29337310]
   is causally upstream of or within response to pain [PMID 29337310]

9. activity of Slco1b2 [PMID 29337310]
   occurs in: liver [PMID 29337310]

10. activity of Slco1b2 [PMID 29337310]
   occurs in: dorsal root ganglion [PMID 29337310]

11. activity of Slco1b2 [PMID 29337310]
   is causally upstream of or within step 12 (xenobiotic transport) [PMID 29337310]

12. xenobiotic transport
   occurs in: dorsal root ganglion [PMID 29337310]
   paclitaxel

13. activity of Slco1b2 [PMID 29337310]
   is causally upstream of or within step 14 (xenobiotic transport) [PMID 29337310]

14. xenobiotic transport
   occurs in: liver [PMID 29337310]
   paclitaxel

15. activity of Slco1b2 [PMID 29337310]
   is causally upstream of or within response to mechanical stimulus [PMID 29337310]

Gene products: Slco1b2

Model: Slco1b2 mouse PMID:29337310